EC 3.5.1.88: peptide deformylase (BRENDA) (part 1 of 12)
Reaction: formyl-L-methionyl peptide + H2O = formate + methionyl peptide
Class: Hydrolases > Acting on carbon-nitrogen bonds, other than peptide bonds > In linear amides
Synonyms: AtDEF1.1, AtDEF1.2, AtDEF2, AtPDF1A, AtPDF1B, AtPDF1Bt, AtPDF2, BbPDF, BcPDF, BcPDF2, deformylase, peptide N-formylmethionine, EcPDF, EfPDF, HpPDF, HsPDF, hydrolase, aminoacyl-transfer ribonucleate, LiPDF, mPDF, Ni-peptide deformylase, PDF, PDF-1, PDF-2, PDF1A, PDF1B, PDF2, PdfA, PdfB, PdfC, peptide deformylase, peptide deformylase 1, peptide deformylase 1A, peptide deformylase 1B, peptide deformylase 2, Pf PDF, PfPDF, Polypeptide deformylase, SaPDF, sPDF, TbPDF1, TbPDF2, type II peptide deformylase
KEGG pathways: Cysteine and methionine metabolism; Glyoxylate and dicarboxylate metabolism

Giglione, C.; Pierre, M.; Meinnel, T. Peptide deformylase as a target for new generation, broad spectrum antimicrobial agents (2000), Mol. Microbiol., 36, 1197-1205.
Organisms: Arabidopsis thaliana, Enterococcus faecalis, Escherichia coli, Geobacillus stearothermophilus, no activity in Caenorhabditis elegans, no activity in Saccharomyces cerevisiae, Plasmodium falciparum, Solanum lycopersicum, Staphylococcus aureus, Trypanosoma sp.
Natural substrates and products: N-formyl-L-methionine-polypeptide + H2O -> formate + L-methionine-polypeptide [Arabidopsis thaliana, Plasmodium falciparum, Trypanosoma sp.]; N-formyl-L-methionine-polypeptide + H2O -> formate + L-methionine-polypeptide (deformylation required for methionine aminopeptidase activity in eubacteria, highly specific) [Staphylococcus aureus, Escherichia coli, Geobacillus stearothermophilus, Enterococcus faecalis]
Metals and ions: Fe2+ (sensitive to reactive oxygen) [Escherichia coli]; Fe3+ (more stable activity than with Fe2+) [Escherichia coli]; Ni2+ (gives insensitivity to oxidation) [Escherichia coli]; Zn2+ (cruical for activity) [Escherichia coli]
Inhibitors (-): actinonin [Arabidopsis thaliana]; actinonin (pseudo-peptide hydroxamate, potent inhibitor Kd: 0.3 nM) [Escherichia coli]
Variants: construction of a C-terminal 21 amino acid truncated enzyme [Escherichia coli]
Subunits: monomer [Escherichia coli]
Stability: enhanced in vitro stability by binding of Zn2+ [Escherichia coli]
Oxidation stability: sensitive to intracellular reactive oxygen [Escherichia coli]
Application: medicine (possible target for new broad spectrum antimicrobial agents) [Staphylococcus aureus, Escherichia coli, Geobacillus stearothermophilus, Enterococcus faecalis, Plasmodium falciparum, Trypanosoma sp.]

Green, B.G.; Toney, J.H.; Kozarich, J.W.; Grant, S.K. Inhibition of bacterial peptide deformylase by biaryl acid analogs (2000), Arch. Biochem. Biophys., 375, 355-358.
Organisms: Escherichia coli
Protein: C-terminally truncated recombinant enzyme
Natural substrates and products: N-formyl-L-methionine-polypeptide + H2O -> formate + L-methionine-polypeptide (the enzyme is involved in maturation of proteins by cleaving the N-formyl group from N-blocked methionine polypeptides)
Substrates and products: N-formyl-L-Met-Val + H2O -> formate + L-Met-Val
Metals and ions: Zn2+ (10fold more active than Co2+-prepared enzyme)
Inhibitors (-): 2-butyl-5,7-dimethyl-3-[2''-(1H-tetrazol-5-ylmethyl)-[1,1',4',1'']terphenyl-4-yl]-3H-imidazo[4,5-b]pyridine (belongs to a class of angiotensin II receptor antagonists, potent inhibitor, IC50: 0.0076 mM); 3-[5'-benzyl-2'-(1H-tetrazol-5-yl)-biphenyl-4-yl]-2-ethyl-5,7-dimethyl-3H-imidazo[4,5-b]pyridine (potent inhibitor, IC50: 0.0342 mM, the acidic moiety forms direct ionic interactions with active site metal cation); 5-chloro-2-propyl-3-[2''-(1H-tetrazol-5-ylmethyl)-[1,1',4',1'']terphenyl-4-yl]-3H-imidazo[4,5-b]pyridine (belongs to a broad class of angiotensin II receptor antagonists, potent competitive inhibitor, IC50: 0.0039 mM, the acidic moiety forms direct ionic interactions with active site metal cation); butyl {[4'-(2-ethyl-5,7-dimethyl-3H-imidazo[4,5-b]pyridin-3-yl)-5-(2-methylbutan-2-yl)biphenyl-2-yl]sulfonyl}carbamate (competitive inhibition, IC50: 0.015 mM, the acidic moiety forms direct ionic interactions with active site metal cation)
Ki: 0.0012 mM for 3-[5'-benzyl-2'-(1H-tetrazol-5-yl)-biphenyl-4-yl]-2-ethyl-5,7-dimethyl-3H-imidazo[4,5-b]pyridine; 0.006 mM for butyl {[4'-(2-ethyl-5,7-dimethyl-3H-imidazo[4,5-b]pyridin-3-yl)-5-(2-methylbutan-2-yl)biphenyl-2-yl]sulfonyl}carbamate
IC50: 0.0039 mM for 5-chloro-2-propyl-3-[2''-(1H-tetrazol-5-ylmethyl)-[1,1',4',1'']terphenyl-4-yl]-3H-imidazo[4,5-b]pyridine (belongs to a broad class of angiotensin II receptor antagonists, potent competitive inhibitor, IC50: 0.0039 mM, the acidic moiety forms direct ionic interactions with active site metal cation); 0.0076 mM for 2-butyl-5,7-dimethyl-3-[2''-(1H-tetrazol-5-ylmethyl)-[1,1',4',1'']terphenyl-4-yl]-3H-imidazo[4,5-b]pyridine (belongs to a class of angiotensin II receptor antagonists, potent inhibitor, IC50: 0.0076 mM); 0.015 mM for butyl {[4'-(2-ethyl-5,7-dimethyl-3H-imidazo[4,5-b]pyridin-3-yl)-5-(2-methylbutan-2-yl)biphenyl-2-yl]sulfonyl}carbamate (competitive inhibition, IC50: 0.015 mM, the acidic moiety forms direct ionic interactions with active site metal cation); 0.0342 mM for 3-[5'-benzyl-2'-(1H-tetrazol-5-yl)-biphenyl-4-yl]-2-ethyl-5,7-dimethyl-3H-imidazo[4,5-b]pyridine (potent inhibitor, IC50: 0.0342 mM, the acidic moiety forms direct ionic interactions with active site metal cation)
KM: 8.8 mM for N-formyl-L-Met-Val
Source tissue: cell culture
Variants: C-terminally histidine-tagged, PDF-H6, is well expressed and has identical physical and catalytic properties as the wild-type enzyme, N-terminally histidine-tagged enzyme shows drastically reduced catalytic activity
Stability: enhanced in vitro stability by binding of Zn2+
Oxidation stability: sensitive to intracellular reactive oxygen
Cloning: expression in Escherichia coli
Purification: to homogeneity, recombinant C-terminal truncated enzyme, preliminary Zn2+-bound, 10fold more active than Co2+-bound enzyme

Rajagopalan, P.T.R.; Grimme, S.; Pei, D. Characterization of Cobalt(II)-substituted peptide deformylase: Function of the metal ion and the catalytic residue Glu-133 (2000), Biochemistry, 39, 779-790.
Organisms: Escherichia coli
Substrates and products: formyl-L-Met-Leu-p-nitroanilide + H2O -> formate + Met-Leu-p-nitroanilide; N-formyl-beta-thiaphenylalanyl-Lys-p-nitroanilide + H2O -> formate + beta-thiaphenylalanyl-Lys-p-nitroanilide; N-formyl-beta-thiaphenylalanyl-peptide + H2O -> formate + beta-thiaphenylalanyl-peptide; N-formyl-Met-Leu-NH2 + H2O -> formate + Met-Leu-NH2; N-formyl-Met-Leu-p-nitroanilide + H2O -> formate + Met-Leu-p-nitroanilide; N-formylmethionylleucyl-amide + H2O -> formate + methionylleucyl-amide
Metals and ions: Co2+ (Co2+-bound enzyme, highly stable); Fe2+ (natural metal, bound to active site); Fe2+ (sensitive to reactive oxygen)
Inhibitors (-): (S)-2-O-(H-phosphonoxy)-L-caproyl-L-Leu-p-nitroanilide (similar inhibition of Fe2+- and Co2+-bound enzyme); 1,10-phenanthroline (similar inhibition of Fe2+- and Co2+-bound enzyme)
KM: 0.018 mM for N-formyl-beta-thiaphenylalanyl-lysyl-p-nitroanilide (recombinant mutant E133D Co2+-bound enzyme); 0.018 mM for N-formylmethionyl-Leu-p-nitroanilide (recombinant Co2+-bound enzyme); 0.02 mM for N-formylmethionyl-Leu-p-nitroanilide (recombinant Fe2+-bound enzyme); 0.027 mM for N-formyl-beta-thiaphenylalanyl-Lys-p-nitroanilide (recombinant Fe2+-bound enzyme); 0.028 mM for N-formylmethionyl-Leu-p-nitroanilide (recombinant mutant E133D Co2+-bound enzyme); 0.03 mM for N-formyl-beta-thiaphenylalanyl-Lys-p-nitroanilide (recombinant Co2+-bound enzyme); 2.64 mM for N-formyl-Met-Leu-NH2 (recombinant Fe2+-bound enzyme); 7.36 mM for N-formylmethionylleucyl-amide (recombinant Co2+-bound enzyme)
kcat: 4.2 s-1 for N-formylmethionylleucyl-p-nitroanilide (recombinant mutant E133D Co2+-bound enzyme); 19 s-1 for N-formyl-Met-Leu-p-nitroanilide (recombinant Co2+-bound enzyme); 70 s-1 for N-formylmethionylleucyl-p-nitroanilide (recombinant Fe2+-bound enzyme); 1280 s-1 for N-formyl-Met-Leu-NH2 (recombinant Co2+-bound enzyme); 1320 s-1 for N-formyl-Met-Leu-NH2 (recombinant Fe2+-bound enzyme)
Variants: E133A (10000000fold reduction in activity); E133C (mutant fails to produce soluble protein); E133D (modest reduction in activity, less than 10fold for most of the substrates tested); E133Q (mutant fails to produce soluble protein)
pH optimum: 8.5 (mutant E133D Co2+-bound enzyme)
pH range: 6.5-11.6 (optimal activity within, Fe2+- and Co2+-bound enzyme); 7.5-9.5 (mutant E133D Co2+-bound enzyme)
pH stability: 5.5 (loss of activity below)
Stability: enhanced stability by binding of Co2+
Storage: 4°C, or at room temperature, stable for hours to days
Oxidation stability: sensitive to intracellular reactive oxygen
Cloning: expression in Escherichia coli
Purification: to homogeneity, recombinant Co2+-bound enzyme

Hu, Y.J.; Wie, Y.; Zhou, Y.; Rajagopalan, P.T.R.; Pei, D. Determination of substrate specificity for peptide deformylase through the screening of a combinatorial peptide library (1999), Biochemistry, 38, 643-650.
Organisms: Escherichia coli
Substrates and products: 2-formyloxycaproylleucyl-p-nitroanilide + H2O -> ? (esterase activity, 10fold lower activity compared to N-formyl-Met-Leu-p-nitroanilide); N-(alpha-difluoroacetyl)-Met-Leu-p-nitroanilide + H2O -> difluoroacetic acid + Met-Leu-p-nitroanilide; N-(alpha-fluoroacetyl)-Met-Leu-p-nitroanilide + H2O -> fluoroacetic acid + Met-Leu-p-nitroanilide; N-formyl-Met-Ala-Phe-Tyr-beta-Ala-Arg + H2O -> formate + Met-Ala-Phe-Tyr-beta-Ala-Arg; N-formyl-Met-Leu-p-nitroanilide + H2O -> formate + Met-Leu-p-nitroanilide; N-formyl-Met-Xaa-Xbb-Tyr + H2O -> formate + Met-Xaa-Xbb-Tyr (consesus sequence for best substrates, Xaa: any amino acid except for Asp and Glu, Xbb: Lys, Arg, Tyr or Phe); N-formyl-Phe-Tyr-Phe + H2O -> formate + Phe-Tyr-Phe (only N-terminal Phe can replace Met); N-formyl-Phe-Tyr-Phe-His-beta-Ala-Arg + H2O -> formate + Phe-Tyr-Phe-His-beta-Ala-Arg; N-formyl-Phe-Tyr-Tyr + H2O -> formate + Phe-Tyr-Tyr (only N-terminal Phe can replace Met)
KM: 0.49 mM for N-formyl-Phe-Tyr-Phe-His-beta-alanine-Arg; 0.95 mM for N-formyl-Met-Ala-Phe-Tyr-beta-Ala-Arg
kcat: 204 s-1 for N-formyl-Phe-Tyr-Phe-His-beta-Ala-Arg; 1030 s-1 for N-formyl-Met-Ala-Phe-Tyr-beta-Ala-Arg

Becker, A.; Schlichting, I.; Kabsch, W.; Groche, D.; Schultz, S.; Wagner, A.F.V. Iron center, substrate recognition and mechanism of peptide deformylase (1998), Nature Struct. Biol., 5, 1053-1058.
Organisms: Escherichia coli
Substrates and products: proposed reaction cycle of peptide deformylase; N-formyl-Met + H2O -> formate + Met (minimal substrate); N-formyl-Met-Ala + H2O -> formate + Met-Ala
Metals and ions: Fe2+; Ni2+; Zn2+ (Zn2+-bound enzyme inactive in crystallization analysis)
Crystal structure: Fe2+-, Ni2+- and Zn2+-bound enzyme, Met-Ala-Ser-tripeptide bound to the substrate binding-site

Ragusa, S.; Blanquet, S.; Meinnel, T. Control of peptide deformylase activity by metal cations (1998), J. Mol. Biol., 280, 515-523.
Organisms: Escherichia coli, Geobacillus stearothermophilus, Thermus thermophilus
Substrates and products: N-formyl-L-Ala-L-Ala-L-Ala + H2O -> ? [Escherichia coli]; N-formyl-L-Met-L-Lys + H2O -> formate + L-Met-L-Lys [Escherichia coli]; N-formyl-Met + H2O -> formate + Met (minimal substrate) [Escherichia coli]; N-formyl-Met-Ala-Ser + H2O -> formate + Met-Ala-Ser [Thermus thermophilus, Escherichia coli]; N-formyl-Met-Ser-Asn-Glu + H2O -> formate + Met-Ser-Asn-Glu [Escherichia coli]; N-formyl-Nle-Ala-Ser + H2O -> formate + Nle-Ala-Ser [Escherichia coli]
Metals and ions: Mn2+ (250fold increase of activity) [Escherichia coli]; Ni2+ (450fold increasing activity, stabilizes active state) [Escherichia coli]
Inhibitors (-): 1,10-phenanthroline [Escherichia coli]; Zn2+ (converting enzyme to inactive state) [Escherichia coli]
KM: 2.5 mM for N-formyl-methionine (nickel-containing enzyme) [Escherichia coli]; 3.5 mM for N-formyl-Nle-Ala-Ser (nickel-containing enzyme) [Escherichia coli]; 3.9 mM for N-formyl-Met-Ala-Ser (nickel-containing enzyme) [Escherichia coli]; 4 mM for N-formyl-L-Met-L-Lys (nickel-containing enzyme) [Escherichia coli]; 5.5 mM for N-formyl-Met-Ser-Asn-Glu (nickel-containing enzyme) [Escherichia coli]; 6.2 mM for N-formyl-Met-Ala (nickel-containing enzyme) [Escherichia coli]; 52 mM for N-formyl-L-Ala-L-Ala-L-Ala (nickel-containing enzyme) [Escherichia coli]
kcat: 0.21 s-1 for N-formyl-methionine (nickel-containing enzyme) [Escherichia coli]; 5.7 s-1 for N-formyl-L-Ala-L-Ala-L-Ala (nickel-containing enzyme) [Escherichia coli]; 175 s-1 for N-formyl-Met-Ser-Asn-Glu (nickel-containing enzyme) [Escherichia coli]; 197 s-1 for N-formyl-L-Met-L-Lys (nickel-containing enzyme) [Escherichia coli]; 210 s-1 for N-formyl-Met-Ala-Ser (nickel-containing enzyme) [Escherichia coli]; 218 s-1 for N-formyl-Nle-Ala-Ser (nickel-containing enzyme) [Escherichia coli]; 232 s-1 for N-formyl-Met-Ala (nickel-containing enzyme) [Escherichia coli]
Specific activity: 97.2 µmol/min/mg (Ni2+-bound enzyme) [Escherichia coli]
Source tissue: cell culture (increasing activity by addition of Ni2+ or Mn2+ ions to the culture medium) [Escherichia coli]
Subunits: monomer [Escherichia coli]
Stability: additon of metal ions required during purification [Escherichia coli]
Purification: to homogeneity, Ni2+- and Mn2+-bound preparation [Escherichia coli]

Groche, D.; Becker, A.; Schlichting, I.; Kabsch, W.; Schultz, S.; Wagner, A.F.V. Isolation and crystallization of functionally competent Escherichia coli peptide deformylase forms containing either iron or nickel in the active site (1998), Biochem. Biophys. Res. Commun., 246, 342-346.
Organisms: Escherichia coli
Substrates and products: N-formyl-Met-Ala + H2O -> formate + Met-Ala; N-formyl-Met-Ala-Ser + H2O -> formate + Met-Ala-Ser
Metals and ions: Fe2+ (natural metal, bound to active site); Fe2+ (sensitive to reactive oxygen); Ni2+ (gives insensitivity to oxidation); Zn2+ (Zn2+-bound enzyme inactive in crystallization analysis)
Inhibitors (-): EDTA (convertion to the apoenzyme during 1 h at 10 mM); Zn2+ (tightly bound, very poor activity)
KM: 15 mM for N-formyl-Met-Ala; 19 mM for N-formyl-Met-Ala (Fe2+-bound enzyme)
kcat: 2100 s-1 for N-formyl-Met-Ala (recombinant Fe2+-bound enzyme)
Specific activity: 1200 µmol/min/mg (Fe2+- and Ni2+-bound enzyme)
Subunits: monomer (1 * 19000, SDS-PAGE)
Molecular weight: 19000 Da (gel filtration)
Stability: Ni2+-bound enzyme fully stable, additional stabilization during purification by catalase
Storage: 4°C, 2 mg Ni2+-bound enzyme/ml, pH 7.7, several weeks
Oxidation stability: sensitive to intracellular reactive oxygen
Crystal structure: Fe2+-, Ni2+- and Zn2+-bound forms, hanging and sitting drop vapour diffusion techniques
Cloning: expression in Escherichia coli
Purification: to homogeneity, recombinant Ni2+, Fe2+- and Zn2+-bound preparations

Rajagopalan, P.T.R.; Datta, A.; Pei, D. Purification, characterization, and inhibition of peptide deformylase from Escherichia coli (1997), Biochemistry, 36, 13910-13918.
Organisms: Escherichia coli
Natural substrates and products: N-formyl-L-methionine-polypeptide + H2O -> formate + L-methionine-polypeptide (requires at least a dipeptide as substrate, increasing activity with increasing peptide length until it reaches the tetrapeptide)
Substrates and products: formyl-L-Met-Leu-p-nitroanilide + H2O -> formate + Met-Leu-p-nitroanilide; N-formyl-Ala-Gly-Ser-Glu + H2O -> formate + Ala-Gly-Ser-Glu (poor activity, preference of N-terminal methionine); N-formyl-His-Ala-Ser-Arg + H2O -> formate + His-Ala-Ser-Arg (greatly attenuated activity, preference for N-terminal methionine); N-formyl-L-Met-D-Ala-Ser-Arg + H2O -> formate + L-Met-D-Ala-Ser-Arg (strong requirement for L-methionine, but D-amino acids tolerated in other positions); N-formyl-L-Nle-L-Ala-L-Ser + H2O -> formate + L-Nle-L-Ala-L-Ser (norleucine is the only excepted substitution for methionine); N-formyl-Met + H2O -> formate + Met (poor activity); N-formyl-Met-Leu-p-nitroanilide + H2O -> formate + Met-Leu-p-nitroanilide (best substrate)
Inhibitors (-): 1,10-phenanthroline (competitive); 1,2-Ethanedithiol (irreversible); 1,3-propanedithiol (irreversible); 1,5-pentanedithiol; 2,3-dimercapto-1-propanesulfonic acid; 2,3-dimercapto-1-propanol; 2-mercaptoethanol (30% inhibition at 1 mM); EDTA (slight inhibition at 10 mM); glutathione (10% inhibition at 1 mM); p-chloromercuribenzoate (potent inhibitor, IC50: 0.07 mM); Thiophenol (IC50: 0.5 mM)
Ki: 0.0029 mM for 1,3-propanedithiol; 0.004 mM for 1,2-Ethanedithiol; 0.0109 mM for 2,3-dimercapto-1-propanol; 0.038 mM for 1,5-pentanedithiol; 0.0402 mM for 2,3-dimercapto-1-propanesulfonic acid; 0.17 mM for 1,10-phenanthroline
IC50: 0.07 mM for p-chloromercuribenzoate (potent inhibitor, IC50: 0.07 mM); 0.5 mM for Thiophenol (IC50: 0.5 mM)
KM: 0.02 mM for N-formylmethionyl-Leu-p-nitroanilide
Subunits: monomer (1 * 19200, electrospray ionization mass spectrometry)
Molecular weight: 19200 Da (gel filtration, electrospray ionization mass spectrometry)
pH range: 7
pH stability: 7.5 (sharp decrease of activity below and above)
Thermal stability: 20 °C (rapidly inactivated within 18-22°C in 2 min)
Stability: extremely labile
Storage: -70°C, 33% glycerol, 2 years
Cloning: expression in Escherichia coli
Purification: to homogeneity, recombinant enzyme

Meinnel, T.; Blanquett, S. Enzymatic properties of Escherichia coli peptide deformylase (1995), J. Bacteriol., 177, 1883-1887.
Organisms: Escherichia coli
Substrates and products: N-formyl-Ala-Gly-Ser-Glu + H2O -> formate + Ala-Gly-Ser-Glu (poor activity, preference of N-terminal methionine); N-formyl-L-Met-Val + H2O -> formate + L-Met-Val; N-formyl-Met + H2O -> formate + Met (poor activity); N-formyl-Met-Ala + H2O -> formate + Met-Ala; N-formyl-Met-Ala-Ser + H2O -> formate + Met-Ala-Ser (higher activity than compared to di- or tetrapeptides); N-formyl-Met-Ser-Asn-Glu + H2O -> formate + Met-Ser-Asn-Glu (decreasing activity for tetrapeptides)
Metals and ions: Zn2+ (cruical for activity)
Activators (+): KCl (2fold increase within 0-0.5 M, beyond 0.5 M smaller extend of increase)
Inhibitors (-): 1,10-phenanthroline (complete inhibition at 5 mM); 8-hydroxyquinoline (50% inhibition at 2 mM); N-formyl-L-methionylalanine (inhibition above 4 mM); ZnCl2
Ki: 35 mM for ZnCl2
Specific activity: 0.8 µmol/min/mg
Source tissue: cell culture
Subunits: monomer
pH range: 6.5-11.2 (constant activity within)
Thermal stability: 60 °C (inactivation above)
Stability: extremely labile
Purification: to homogeneity, chromatography techniques

Rajagopalan, P.T.R.; Pei, D. Oxygen-mediated inactivation of peptide deformylase (1998), J. Biol. Chem., 273, 22305-22310.
Organisms: Escherichia coli
Substrates and products: N-formyl-Met-Leu-p-nitroanilide + H2O -> formate + Met-Leu-p-nitroanilide
Metals and ions: Fe2+ (natural metal, bound to active site); Fe2+ (sensitive to reactive oxygen); Zn2+ (Zn2+-bound form not sensitive to oxidation)
Inhibitors (-): Fe3+ (inactivation due to oxidation of Fe2+ to Fe3+)
Source tissue: cell culture
Molecular weight: 19200 Da (gel filtration, electrospray ionization mass spectrometry)
Thermal stability: 22 °C (t1/2 is 1 min)
Stability: enhanced stabilitiy in concentrated form
Oxidation stability: presence of H2O2 and O2 leads to inactivation, enzymatic exclusion of O2 renders the deformylase highly stable. Zn2+-bound enzyme form is not sensitive to oxidation; sensitive to intracellular reactive oxygen
Cloning: expression in Escherichia coli
Purification: to homogeneity, improved technique for protection to oxidation

Grant, S.K.; Green, B.G.; Kozarich, J.W. Inhibition and structure-activity studies of methionine hydroxamic acid derivatives with bacterial peptide deformylase (2001), Bioorg. Chem., 29, 211-222.
Organisms: Escherichia coli
Protein: recombinant enzyme
Natural substrates and products: N-formyl-L-methionine-polypeptide + H2O -> formate + L-methionine-polypeptide (posttranslational deformylation of N-formyl-Met-polypeptide)
Substrates and products: N-formyl-L-Met-L-Val + H2O -> formate + L-Met-L-Val; N-formyl-L-Met-Val + H2O -> formate + L-Met-Val
Inhibitors (-): the results of the study may provide the basis for the design of more potent and selective deformylase inhibitors as potential antibacterial agents; N-[4-(trifluoromethyl)benzoyl]-L-Met (time-dependent inhibition of zinc and cobalt deformylase, inhibition of full-length Co-PDF is competitive); N-[4-(trifluoromethyl)benzoyl]-L-Met hydrazide (time-dependent inhibition of zinc and cobalt deformylase)
Ki: 0.0116 mM for N-[4-(trifluoromethyl)benzoyl]-L-Met hydrazide (truncated Zn-PDF); 0.0118 mM for N-[4-(trifluoromethyl)benzoyl]-L-Met hydrazide (truncated Co-PDF); 0.03 mM for N-[4-(trifluoromethyl)benzoyl]-L-Met; 0.2 mM for N-[4-(trifluoromethyl)benzoyl]-L-methionyl hydrazide (full-lenfth Co-PDF)
KM: 7.1 mM for N-formyl-L-Met-L-Val (truncated cobalt deformylase); 8 mM for N-formyl-L-Met-L-Val (truncated zinc deformylase); 12.4 mM for N-formyl-L-Met-L-Val (full-length cobalt deformylase)

Serero, A.; Giglione, C.; Meinnel, T. Distinctive features of the two classes of eukaryotic peptide deformylases (2001), J. Mol. Biol., 314, 695-708.
Organisms: Arabidopsis thaliana, Solanum lycopersicum, Escherichia coli
Protein: two classes of PDF: PDF1A and PDF1B [Arabidopsis thaliana, Solanum lycopersicum]
Natural substrates and products: N-formyl-L-methionine-polypeptide + H2O -> formate + L-methionine-polypeptide [Escherichia coli]; N-formyl-L-methionine-polypeptide + H2O -> formate + L-methionine-polypeptide (deformylase is likely to play an essential role in the chloroplast) [Arabidopsis thaliana]
Substrates and products: N-formyl-Asp(NH2) + H2O -> ? [Arabidopsis thaliana]; N-formyl-Gly(NH2) + H2O -> ? [Arabidopsis thaliana]; N-formyl-L-Arg(NH2) + H2O -> ? [Arabidopsis thaliana]; N-formyl-L-Arg-amide + H2O -> ? [Arabidopsis thaliana]; N-formyl-Leu(NH2) + H2O -> ? [Arabidopsis thaliana]; N-formyl-Met-Ala + H2O -> formate + Met-Ala [Escherichia coli, Arabidopsis thaliana]; N-formyl-Met-Ala(OCH3) + H2O -> formate + Met-Ala(OCH3) [Escherichia coli, Arabidopsis thaliana]; N-formyl-Met-Ala-Ser + H2O -> formate + Met-Ala-Ser [Escherichia coli, Arabidopsis thaliana, Solanum lycopersicum]; N-formyl-Met-Leu-Glu + H2O -> formate + Met-Leu-Glu [Escherichia coli, Arabidopsis thaliana]; N-formyl-Met-Leu-p-nitroanilide + H2O -> formate + Met-Leu-p-nitroanilide [Escherichia coli, Arabidopsis thaliana]; N-formyl-Met-Leu-Phe + H2O -> formate + Met-Leu-Phe [Escherichia coli, Arabidopsis thaliana]; N-formyl-Met-Ser-Asn-Glu + H2O -> formate + Met-Ser-Asn-Glu [Escherichia coli, Arabidopsis thaliana]; N-formyl-Nle-Ala(NH2) + H2O -> formate + Nle-Ala(NH2) [Escherichia coli, Arabidopsis thaliana]; N-formyl-Nle-Ala-Ser + H2O -> formate + Nle-Ala-Ser [Escherichia coli, Arabidopsis thaliana]; N-formyl-Nle-Arg(NH2) + H2O -> formate + Nle-Arg(NH2) [Escherichia coli, Arabidopsis thaliana]; N-formyl-Nle-Asp(NH2) + H2O -> formate + Nle-Asp(NH2) [Escherichia coli, Arabidopsis thaliana]; N-formyl-Nle-Gly(NH2) + H2O -> formate + Nle-Gly(NH2) [Escherichia coli, Arabidopsis thaliana]; N-formyl-Nle-Leu(NH2) + H2O -> formate + Nle-Leu(NH2) [Escherichia coli, Arabidopsis thaliana]; N-formyl-Nle-NH(CH3) + H2O -> formate + Nle-NH(CH3) [Escherichia coli, Arabidopsis thaliana]; N-formyl-Nle-NH2 + H2O -> formate + Nle-Nle-NH2 [Escherichia coli, Arabidopsis thaliana]; N-formyl-Nle-Ser(NH2) + H2O -> formate + Nle-Ser(NH2) [Escherichia coli, Arabidopsis thaliana]; N-formyl-Nva-Ala-Ser + H2O -> formate + Nva-Ala-Ser [Escherichia coli, Arabidopsis thaliana]; N-formyl-Phe-Ala-Ser + H2O -> formate + Phe-Ala-Ser [Escherichia coli, Arabidopsis thaliana]; N-formyl-Ser(NH2) + H2O -> ? [Arabidopsis thaliana]
Metals and ions: Fe [Escherichia coli]; Fe (PDF1B is an iron enzyme) [Arabidopsis thaliana]; Zn (PDF1A is a zinc enzyme, contains 0.8 mol of Zn per mol of enzyme) [Arabidopsis thaliana, Solanum lycopersicum]
Inhibitors (-): actinonin [Arabidopsis thaliana, Escherichia coli]; imino[(5-methoxy-5-oxo-4-[2-(sulfanylmethyl)hexanoyl]aminopentyl)amino]methaneamine [Arabidopsis thaliana, Escherichia coli]; methyl-1-(sulfanylmethyl)hexanoate [Arabidopsis thaliana, Escherichia coli]; Phe-Arg-beta-naphthylamide [Arabidopsis thaliana]; thiorphan [Arabidopsis thaliana]
KM: 0.23 mM for N-Formyl-Met-Leu-Phe (enzyme form PDF1A) [Arabidopsis thaliana]; 0.25 mM for N-formyl-Met-Ala-Ser (enzyme form PDF1A) [Arabidopsis thaliana]; 0.27 mM for N-formyl-Met-Ala-Ser (enzyme form PDF1A) [Solanum lycopersicum]; 0.42 mM for N-formyl-Arg(NH2) (enzyme form PDF1A) [Arabidopsis thaliana]; 0.42 mM for N-formyl-Ser(NH2) (enzyme form PDF1A) [Arabidopsis thaliana]; 0.5 mM for N-formyl-L-Arg-amide (enzyme form Ni-PDF1B) [Arabidopsis thaliana]; 0.6 mM for N-formyl-Nle-Ala-Ser (enzyme form PDF1A) [Arabidopsis thaliana]; 0.74 mM for N-formyl-Asp(NH2) (enzyme form PDF1A) [Arabidopsis thaliana]; 0.79 mM for N-formyl-Leu(NH2) (enzyme form PDF1A) [Arabidopsis thaliana]; 1 mM for N-formyl-Asp(NH2) (enzyme form Ni-PDF1B) [Arabidopsis thaliana]; 1 mM for N-formyl-Ser(NH2) (enzyme form Ni-PDF1B) [Arabidopsis thaliana]; 2 mM for N-formyl-Met-Ser-Asn-Glu (enzyme form Ni-PDF1B) [Arabidopsis thaliana]; 2.9 mM for N-formyl-Gly(NH2) (enzyme form PDF1A) [Arabidopsis thaliana]; 3 mM for N-formyl-Phe-Ala-Ser (enzyme form PDF1A) [Arabidopsis thaliana]; 4.1 mM for N-formyl-Met-Ser-Asn-Glu (enzyme form PDF1A) [Arabidopsis thaliana]; 4.3 mM for N-formyl-Gly(NH2) (enzyme form Ni-PDF1B) [Arabidopsis thaliana]; 5.6 mM for N-formyl-Met-Ala-Ser (enzyme form Ni-PDF1B) [Arabidopsis thaliana]; 8 mM for N-formyl-Met-Leu-Glu (enzyme form PDF1A) [Arabidopsis thaliana]; 8.2 mM for N-formyl-Met-Ala-Ser (enzyme form PDF1B) [Arabidopsis thaliana]; 9.4 mM for N-formyl-Nva-Ala-Ser (enzyme form PDF1A) [Arabidopsis thaliana]; 11 mM for N-formyl-Nle-Ala-Ser (enzyme form Ni-PDF1B) [Arabidopsis thaliana]; 12 mM for N-formyl-Met-Leu-Glu (enzyme form Ni-PDF1B) [Arabidopsis thaliana]
kcat: 0.36 s-1 for N-formyl-Nle-Leu(NH2) (enzyme form PDF1A) [Arabidopsis thaliana]; 0.4 s-1 for N-formyl-Nle-Asp(NH2) (enzyme form PDF1A) [Arabidopsis thaliana]; 0.6 s-1 for N-formyl-Phe-Ala-Ser (enzyme form PDF1A) [Arabidopsis thaliana]; 0.7 s-1 for N-Formyl-Met-Leu-Phe (enzyme form PDF1A) [Arabidopsis thaliana]; 1.1 s-1 for N-formyl-Met-Leu-Glu (enzyme form PDF1A) [Arabidopsis thaliana]; 1.4 s-1 for N-formyl-Nle-Gly(NH2) (enzyme form PDF1A) [Arabidopsis thaliana]; 1.9 s-1 for N-formyl-Met-Ser-Asn-Glu (enzyme form Ni-PDF1B) [Arabidopsis thaliana]; 5 s-1 for N-formyl-Nle-Arg(NH2) (enzyme form PDF1A) [Arabidopsis thaliana]; 6.4 s-1 for N-formyl-Nle-Asp(NH2) (enzyme form Ni-PDF1B) [Arabidopsis thaliana]; 9.2 s-1 for N-formyl-Met-Leu-Glu (enzyme form Ni-PDF1B) [Arabidopsis thaliana]; 10 s-1 for N-formyl-Nle-Ser(NH2) (enzyme form PDF1A) [Arabidopsis thaliana]; 11 s-1 for N-formyl-Met-Ser-Asn-Glu (enzyme form PDF1A) [Arabidopsis thaliana]; 13 s-1 for N-formyl-Met-Ala-Ser (enzyme form Ni-PDF1B) [Arabidopsis thaliana]; 15 s-1 for N-formyl-Met-Ala-Ser (enzyme form PDF1A) [Solanum lycopersicum]; 18 s-1 for N-formyl-Nva-Ala-Ser (enzyme form PDF1A) [Arabidopsis thaliana]; 22 s-1 for N-formyl-Met-Ala-Ser (enzyme form PDF1A) [Arabidopsis thaliana]; 26 s-1 for N-formyl-Nle-Ala-Ser (enzyme form PDF1A) [Arabidopsis thaliana]; 51 s-1 for N-formyl-Nle-Ser(NH2) (enzyme form Ni-PDF1B) [Arabidopsis thaliana]; 75 s-1 for N-formyl-Met-Ala-Ser (enzyme form Ni-PDF1B) [Arabidopsis thaliana]; 136 s-1 for N-formyl-Nle-Ala-Ser (enzyme form Ni-PDF1B) [Arabidopsis thaliana]; 138 s-1 for N-formyl-Nle-Arg(NH2) (enzyme form Ni-PDF1B) [Arabidopsis thaliana]
Localisation: chloroplast [Arabidopsis thaliana]
Source tissue: seedling [Arabidopsis thaliana]
Storage: -20°C, PDF1A is stable for at least 6 months [Arabidopsis thaliana, Solanum lycopersicum]
Purification: two classes of PDF: PDF1A and PDF1B [Arabidopsis thaliana, Solanum lycopersicum]

Dirk, L.M.A.; Williams, M.A.; Houtz, R.L. Eukaryotic peptide deformylases. Nuclear-encoded and chloroplast-targeted enzymes in Arabidopsis (2001), Plant Physiol., 127, 97-107.
Organisms: Arabidopsis sp.
Protein: peptide deformylase 1 and 2
Natural substrates and products: N-formyl-L-methionine-polypeptide + H2O -> formate + L-methionine-polypeptide (essential role in protein processing in plastids)
Inhibitors (-): actinonin (peptide deformylase 1 and 2)
Localisation: chloroplast
Source tissue: seedling
Cloning: peptide deformylase 1 and 2, expression in Escherichia coli
Purification: peptide deformylase 1 and 2
Application: agriculture (the enzyme is a possible target for a new class of broad-spectrum herbicides)

Apfel, C.; Banner, D.W.; Bur, D.; Dietz, M.; Hirata, T.; Hubschwerlen, C.; Locher, H.; Page, M.G.P.; Pirson, W.; Rosse, G.; Specklin, J.L. Hydroxyamic acid derivates as potent peptide deformylase inhibitors and antibacterial agents (2000), J. Med. Chem., 43, 2324-2331.
Organisms: Escherichia coli
Substrates and products: N-formyl-Met-Ala-Ser + H2O -> formate + Met-Ala-Ser
Inhibitors (-): (RS)- and (SR)-3-[(RS)-benzenesulfinyl]heptanoic acid hydroxyamide (mixture of both components, IC50: 0.0001 mM, possible antimicrobial agent); (RS)-3-(phenylsulfonyl)heptanoic acid hydroxyamide (IC50: 0.035 micro molar, possible antimicrobial agent)
IC50: 0.000035 mM for (RS)-3-(phenylsulfonyl)heptanoic acid hydroxyamide (IC50: 0.035 micro molar, possible antimicrobial agent); 0.0001 mM for (RS)- and (SR)-3-[(RS)-benzenesulfinyl]heptanoic acid hydroxyamide (mixture of both components, IC50: 0.0001 mM, possible antimicrobial agent)
Source tissue: cell culture
Application: medicine (possible target for new broad spectrum antimicrobial agents)

Guo, X.C.; Rajagopalan, P.T.R.; Pei, D. A direct spectrophotometric assay for peptide deformylase (1999), Anal. Biochem., 273, 298-304.
Organisms: Escherichia coli
Substrates and products: formyl-L-Met-Leu-p-nitroanilide + H2O -> formate + Met-Leu-p-nitroanilide; N-formyl-beta-thiaphenylalanyl-Ala-Leu-4-nitroanilide + H2O -> formate + beta-thiaphenylalanyl-Ala-Leu-4-nitroanilide; N-formyl-beta-thiaphenylalanyl-Lys-p-nitroanilide + H2O -> formate + beta-thiaphenylalanyl-Lys-p-nitroanilide; N-formyl-beta-thiaphenylalanyl-peptide + H2O -> formate + beta-thiaphenylalanyl-peptide (significantly poorer substrate than N-formyl-thiaphenylalanylleucyl-p-nitroanilide); N-formyl-beta-thiaphenylalanylleucyl 4-nitroanilide + H2O -> formate + beta-thiaphenylalanylleucyl 4-nitroanilide (excellent substrate); N-formyl-Met-Leu-p-nitroanilide + H2O -> formate + Met-Leu-p-nitroanilide (best substrate); N-formyl-thiaphenylalanyl-peptide + H2O -> formate + thiaphenylalanyl-peptide
KM: 0.02 mM for N-formylmethionyl-Leu-p-nitroanilide; 0.037 mM for N-formyl-beta-thiaphenylalanyl-Ala-Leu-4-nitroanilide; 0.53 mM for N-formyl-thiaphenylalanyl-peptide
kcat: 3.5 s-1 for N-formyl-thiaphenylalanyl-peptide; 26 s-1 for N-formyl-beta-thiaphenylalanyl-Ala-Leu-4-nitroanilide; 38 s-1 for N-formyl-Met-Leu-p-nitroanilide
Cloning: expression in Escherichia coli
Application: analysis (novel class of N-formylated peptides for routine kinetic characterization and for screening PDF inhibitors)